MNXR156589: Long O-antigen group O:9 export

Reaction: Extracellular lipopolysaccharide group O:9 with a long O antigen polysaccharide (MNXM1092212) [side 1] = Extracellular lipopolysaccharide group O:9 with a long O antigen polysaccharide (MNXM1092212) [side 2]
Mass and charge balanced. Transport between compartments.

The same reaction in each source database:
- BiGG EX_LPS9__L_e (Long O-antigen group O:9 export): Extracellular lipopolysaccharide group O:9 with a long O antigen polysaccharide [model boundary] = Extracellular lipopolysaccharide group O:9 with a long O antigen polysaccharide [extracellular]
- BiGG LPS9TL (Long O-antigen group O:9 periplasmic translocase via ABC transporter): Extracellular lipopolysaccharide group O:9 with a long O antigen polysaccharide [extracellular] = Extracellular lipopolysaccharide group O:9 with a long O antigen polysaccharide [periplasm]
